Possible Homo sapiens genes, matched automatically to the figure's text: EGF, HGF, SHH, DHH, IHH, SMO, APC, SMAD2, SMAD3, SMAD4, CTNNB1, MTOR, LEF1, JUN, GLI2, GLI1, SNAI1, ZEB1, TWIST1

Caption: Signaling pathways regulating EMT. The encounter between specific ligands and epithelial cells results in the activation of several intracellular signaling pathways that ultimately lead to the expression of core EMT-TFs such as ZEB1/2, SNAI1/2, and TWIST1 that act pleiotropically to induce EMT. These pathways are not well compartmentalized, and some overlap exists to a certain extent between them. The canonical WNT pathway is activated upon the binding of WNT ligands to the Frizzled family of membrane receptors, ensuing the release of β-catenin from the GSK3β–AXIN-APC complex. This enables its translocation to the nucleus, thereby activating TCF and LEF-1 TFs, which promotes the expression of EMT-associated genes. The NOTCH pathway is activated upon binding of DDL or JAG ligands to the NOTCH receptor, leading to the release of the active NOTCH-ICD, which translocates to the nucleus to function as a transcriptional co-activator. The Hedgehog signaling pathway is activated by members of the Hedgehog (HH) ligand family that bind to PTCH receptor and activate SMO, which recruits GLI TFs, further entailing the transcription of EMT target genes. TGFβ activates the TGFβ family of receptors that trigger the phosphorylation and activation of cytoplasmic SMAD2 and SMAD3, which further assemble with SMAD4 to migrate to the nucleus, where they activate the transcription EMT-TFs. SMAD also interacts with β-catenin and NOTCH-ICD, enabling cross-talk between the TGF-β, WNT, and NOTCH pathways. The TGFβ pathway also collaborates with the PI3K–AKT pathway, which in turn triggers the activation of the mTOR and NF-κB and the RAS–RAF–MEK–ERK signaling axis. These pathways are also triggered by the binding of several growth factors to their cognate receptors. The binding of several cytokines to their receptors triggers the phosphorylation and activation of JAKs and STATs. STAT dimers activate the transcription of genes encoding core EMT-TFs. Abbreviations: AKT: protein kinase B; AXIN: axis inhibition protein; DHH: desert hh; DLL: Delta-like; EGF: epidermal growth factor; EMT: epithelial–mesenchymal transition; ERK: extracellular signal-regulated kinase; FGF: fibroblast growth factor; GSK-3β: glycogen synthase kinase-3β; HGF: hepatocyte growth factor; IHH: Indian Hedgehog; JAG: jagged; JAK: Janus kinase; LEF-1: lymphoid enhancer binding factor 1; MAPK: mitogen-activated protein kinase; MEK: MAP kinase; mTOR: mammalian target of rapamycin; NF-κB: nuclear factor-κB; NOTCH-ICD: NOTCH receptor intracellular domain; PI3K: phosphoinositide 3-kinase; PTCH: patched; RTKs: receptor tyrosine kinases; SHH: sonic hh; SMAD: homolog of the Drosophila protein, mothers against decapentaplegic (Mad) and the Caenorhabditis elegans protein Sma; SMO: smoothened; SNAI1: snail family transcriptional repressor 1; STAT: signal transducers and activators of transcription; TβRI: TGFβ receptor type I; TβRII: TGFβ receptor type II; TCF: T cell factor; TFs: transcription factors; TGF-β: transforming growth factor-β; TWIST1: twist family BHLH transcription factor 1; VEGF: vascular endothelial growth factor; ZEB1: zinc finger E-box binding homeobox 1.Created with Biorender.com (accessed on 20 August 2023).
Paper: Involvement of Epithelial-Mesenchymal Transition (EMT) in Autoimmune Diseases. Julie Sarrand, et al. Int J Mol Sci. 2023 Oct;24(19):14481. PMC10572663, F2
Pathway figure: Signaling pathways regulating EMT
